Organism: Saccharomyces cerevisiae S288C
Location: Membrane; Multi-pass membrane protein
General function: Involved in transport
Specific function: Permease for various amino acids as well as for GABA. Can also transport L-cysteine and beta-alanine

Metabolites
L-Glutamine; Glycine; L-Isoleucine; L-Cysteine; L-Serine; L-Tryptophan; L-Valine; L-Alanine; L-Threonine; L-Asparagine; Spermidine; L-Glutamic acid; L-Phenylalanine; L-Methionine; L-Lysine; L-Tyrosine; L-Histidine; L-Proline; L-Leucine; L-Arginine; hydron; L-Aspartic acid

Gene Ontology
Component: cell part; membrane; membrane part; intrinsic to membrane; integral to membrane
Function: transporter activity; transmembrane transporter activity; active transmembrane transporter activity; amine transmembrane transporter activity; amino acid transmembrane transporter activity
Process: establishment of localization; transport; amine transport; amino acid transport; transmembrane transport

References
PMID 2194797, PMID 8196765, PMID 17322287, PMID 10467005, PMID 10373490, PMID 12872131, PMID 14557538, PMID 16847258

Protein: General amino-acid permease GAP1 (GAP1, YKR039W, UniProt P19145)